Pathway figure: Vitamin D sources, metabolism, mechanism of action and biological activities
Paper: Vitamin D and Pancreatic Cancer—An Update. Kun-Chun Chiang, et al. Cancers (Basel). 2011 Mar;3(1):213-226. PMC3756357, Figure 1
Automatic matches of the figure's words to Homo sapiens gene names (unchecked): RXRB, VDR, RXRG, RXRA

Caption: Vitamin D sources, metabolism, mechanism of action and biological activities. Vitamin D3 (cholecalciferol) is either derived from the diet, including supplements, or synthesized in the skin via sunlight exposure (290-315 nm) from the precursor 7-dehydrocholesterol (7-DHC). Vitamin D3 is initially hydroxylated in the liver by vitamin D-25-hydroxylase (25-OHase) to generate the circulating prohormone 25-hydroxyvitamin D3 [25(OH)D3]. The subsequent conversion of 25(OH)D3 to the active form, 1α,25-dihydroxyvitamin D3 [1α,25(OH)2D3], occurs in the kidneys catalyzed by a tightly regulated enzyme 25(OH)D-1α-hydroxylase (1α-OHase or CYP27B1). However, the activation may take place in many extra-renal tissues, including pancreas, bone, breast, colon, prostate, etc. The extra-renal synthesis of 1α,25(OH)2D may be one reason why serum 25(OH)D level, instead of the circulating level of the active form, 1α,25(OH)2D, is the index of vitamin D nutritional status. The resulting 1α,25(OH)2D3 elicits its transcriptional effects by binding to the vitamin D receptor (VDR)/retinoid X receptor (RXR) complex on vitamin D response element (VDRE) in the promoter region of vitamin D responsive genes. The cellular effects include anti-proliferation, pro-differentiation, pro-apoptosis, anti-inflammation, immune response regulation, etc. In addition to 25-OHase and 1α-OHase, 24-OHase (CYP24A1) also plays an important role in the vitamin D metabolic cascade, and thereby, in the regulation of vitamin D actions. The primary role of 24-OHase is to hydroxylate 1α,25(OH)2D3 and 25(OH)D3 to their corresponding 24-hydroxylated metabolites, the first step of vitamin D catabolic pathway to inactivate VDR ligands.
